Curated chemical-gene interactions, Comparative Toxicogenomics Database
Organism: Cavia porcellus

The compound binds to protein:
- HTR1B (PMID 11888550)

Compound: GR 127935 (MeSH C090701)
